EC 3.4.23.38: plasmepsin I (BRENDA) (part 3 of 3)
Reaction: hydrolysis of the -Phe33-/-Leu- bond in the alpha-chain of hemoglobin, leading to denaturation of the molecule

Ki (continued):
- 0.0089 mM for pyridine-2-carboxylic acid ((S)-1-[(1S,2S)-1-(4-bromobenzyloxymethyl)-2-hydroxy-3-(2-phenylaminoethyl-carbamoyl)propylcarbamoyl]-2-methylpropyl)amide; Plasmodium falciparum [Johansson 2004]
- 0.024 mM for (3S,4S)-5-(4-bromobenzyloxy)-3-hydroxy-4-(2-thiophen-2-ylacetylamino)pentanoic acid [(S)-1-((S)-1-carbamoyl-3-methylbutylcarbamoyl)ethyl]amide; Plasmodium falciparum [Johansson 2004]
- 0.027 mM for pyridine-2-carboxylic acid ((S)-1-((1S,2S)-3-[(S)-1-((S)-1-carbamoyl-3-methylbutylcarbamoyl)ethylcarbamoyl]-2-hydroxy-1-phenethylpropylcarbamoyl)-2-methylpropyl)amide; Plasmodium falciparum [Johansson 2004]
- 0.029 mM for benzo[1,3]dioxole-5-carboxylic acid ((1S,2S)-1-(4-bromobenzyloxymethyl)-3-[(S)-1-((S)-1-carbamoyl-3-methyl-butylcarbamoyl)ethylcarbamoyl]-2-hydroxypropyl)-amide; Plasmodium falciparum [Johansson 2004]
- 0.031 mM for KPVEF-PSI(CH2-NH)-RQT (pH 4.5, 37°C, recombinant truncated proPfPM1 K110pN mutant); Plasmodium falciparum [Liu 2009]
- 0.032 mM for N-((1S,2S)-1-(4-bromobenzyloxymethyl)-3-[(S)-1-((S)-1-carbamoyl-3-methylbutylcarbamoyl)ethylcarbamoyl]-2-hydroxypropyl)-3,4-dichlorobenzamide; Plasmodium falciparum [Johansson 2004]
- 0.038 mM for KPLEF-PSI(CH2-NH)-YRV (pH 4.5, 37°C, recombinant truncated proPfPM1 K110pN mutant); Plasmodium falciparum [Liu 2009]
- 0.04 mM for (3S,4S)-5-(4-bromobenzyloxy)-4-(3,3-diphenylpropionylamino)-3-hydroxypentanoic acid [(S)-1-((S)-1-carbamoyl-3-methylbutylcarbamoyl)ethyl]amide; Plasmodium falciparum [Johansson 2004]
- 0.042 mM for KPFEL-PSI(CH2-NH)-AWT (pH 4.5, 37°C, recombinant truncated proPfPM1 K110pN mutant); Plasmodium falciparum [Liu 2009]
- 0.049 mM for pyridine-2-carboxylic acid ((S)-1-((1S,2S)-1-(4-bromobenzyloxymethyl)-2-hydroxy-3-(3-methoxypropylcarbamoyl)propylcarbamoyl)-2-methylpropyl)amide; Plasmodium falciparum [Johansson 2004]
- 0.053 mM for pyridine-2-carboxylic acid ((S)-1-[(1S,2S)-1-(4-bromobenzyloxymethyl)-3-(4-cyanobenzylcarbamoyl)-2-hydroxypropylcarbamoyl]-2-methylpropyl)amide; Plasmodium falciparum [Johansson 2004]
- 0.057 mM for (3S,4S)-5-(4-bromobenzyloxy)-4-diphenylacetylamino-3-hydroxypentanoic acid [(S)-1-((S)-1-carbamoyl-3-methylbutylcarbamoyl)ethyl]amide; Plasmodium falciparum [Johansson 2004]
- 0.059 mM for (S)-2,3-dihydro-1H-indole-2-carboxylic acid ((1S,2S)-1-(4-bromobenzyloxymethyl)-3-[(S)-1-((S)-1-carbamoyl-3-methylbutylcarbamoyl)ethylcarbamoyl]-2-hydroxy-propyl)amide; Plasmodium falciparum [Johansson 2004]
- 0.619 mM for N-((1S,2S)-1-(4-bromobenzyloxymethyl)-2-hydroxy-3-[2-(3-methoxyphenyl)ethylcarbamoyl]propyl)-2,4,6-trifluorobenzamide; Plasmodium falciparum [Johansson 2004]
- 0.822 mM for N-[(1S,2S)-1-(4-bromobenzyloxymethyl)-3-cyclohexylcarbamoyl-2-hydroxypropyl]-2,4,6-trifluorobenzamide; Plasmodium falciparum [Johansson 2004]

IC50:
- 0.000001 mM for N-((2S,3S)-1-((3S,4S)-1-(butylamino)-3-hydroxy-6-methyl-1-oxoheptan-4-ylamino)-3-methyl-1-oxopentan-2-yl)-4-(4-((2S)-1-((2S)-1-(4-(6-methoxyquinolin-8-ylamino)pentylamino)-1-oxopropan-2-ylamino)-1-oxopropan-2-ylcarbamoyl)phenoxy)benzamide; Plasmodium falciparum [DellAgli 2006]
- 0.000001 mM for pepstatin (pH 5.0, temperature not specified in the publication); Plasmodium falciparum [Friedman 2009]
- 0.000005 mM for pepstatin (IC50: about 5 nM); Plasmodium falciparum [Goldberg 1991]
- 0.000011 mM for (S)-propyl 6-amino-2-((S)-2-(4-(4-((2S,3S)-1-((3S,4S)-1-(butylamino)-3-hydroxy-6-methyl-1-oxoheptan-4-ylamino)-3-methyl-1-oxopentan-2-ylcarbamoyl)phenoxy)benzamido)-4-methylpentanamido)hexanoate; Plasmodium falciparum [DellAgli 2006]
- 0.000017 mM for (S)-propyl 6-(tert-butoxycarbonylamino)-2-((S)-2-(4-(4-((2S,3S)-1-((3S,4S)-1-(butylamino)-3-hydroxy-6-methyl-1-oxoheptan-4-ylamino)-3-methyl-1-oxopentan-2-ylcarbamoyl)phenoxy)benzamido)-4-methylpentanamido)hexanoate (not cytotoxic against human fibroblasts at 0.100 mM and are highly selective for plasmepsins vs human cathepsin D); Plasmodium falciparum [DellAgli 2006]
- 0.000033 mM for N-((2S)-1-((2S)-6-amino-1-(4-(6-methoxyquinolin-8-ylamino)pentylamino)-1-oxohexan-2-ylamino)-1-oxopropan-2-yl)-4-(4-((2S,3S)-1-((3S,4S)-1-(butylamino)-3-hydroxy-6-methyl-1-oxoheptan-4-ylamino)-3-methyl-1-oxopentan-2-ylcarbamoyl)phenoxy)benzamide; Plasmodium falciparum [DellAgli 2006]
- 0.000034 mM for N-([5-[3,5-bis(trifluoromethyl)phenyl]furan-2-yl]methyl)-N-[1-(3-methylbutyl)piperidin-4-yl]-5-pentylpyridine-2-carboxamide; Plasmodium falciparum [Boss 2006]
- 0.000058 mM for N-((2S,3S)-1-((3S,4S)-1-(butylamino)-3-hydroxy-6-methyl-1-oxoheptan-4-ylamino)-3-methyl-1-oxopentan-2-yl)-4-(4-((2S)-1-((2S)-1-(4-(6-methoxyquinolin-8-ylamino)pentylamino)-4-methyl-1-oxopentan-2-ylamino)-4-methyl-1-oxopentan-2-ylcarbamoyl)phenoxy)benzamid; Plasmodium falciparum [DellAgli 2006]
- 0.000074 mM for N-((2S,3S)-1-((3S,4S)-1-(butylamino)-3-hydroxy-6-methyl-1-oxoheptan-4-ylamino)-3-methyl-1-oxopentan-2-yl)-4-(4-((2S)-1-((2S)-1-(4-(6-methoxyquinolin-8-ylamino)pentylamino)-1-oxopropan-2-ylamino)-4-methyl-1-oxopentan-2-ylcarbamoyl)phenoxy)benzamide (not cytotoxic against human fibroblasts at 0.100 mM and are highly selective for plasmepsins vs human cathepsin D); Plasmodium falciparum [DellAgli 2006]
- 0.000081 mM for N-((2S,3S)-1-((3S,4S)-1-(butylamino)-3-hydroxy-6-methyl-1-oxoheptan-4-ylamino)-3-methyl-1-oxopentan-2-yl)-4-(4-(4-(6-methoxyquinolin-8-ylamino)pentylcarbamoyl)phenoxy)benzamide; Plasmodium falciparum [DellAgli 2006]
- 0.000104 mM for N-[[5-(3,4-dichlorophenyl)furan-2-yl]methyl]-N-[1-(3-methylbutyl)piperidin-4-yl]-4-pentylbenzamide; Plasmodium falciparum [Boss 2006]
- 0.000113 mM for N-[[5-(2,5-dichlorophenyl)furan-2-yl]methyl]-N-[1-(3-methylbutyl)piperidin-4-yl]-4-pentylbenzamide; Plasmodium falciparum [Boss 2006]
- 0.000123 mM for N-[4-([[1-(3-methylbutyl)piperidin-4-yl][(4-pentylphenyl)carbonyl]amino]methyl)phenyl]-1-benzothiophene-2-carboxamide; Plasmodium falciparum [Boss 2006]
- 0.000132 mM for SC-50083 (IC50: 0.000132 mM); Plasmodium falciparum [Siripurkpong 2002]
- 0.00023 mM for tert-butyl (5S)-5-((S)-2-(4-(4-((2S,3S)-1-((3S,4S)-1-(butylamino)-3-hydroxy-6-methyl-1-oxoheptan-4-ylamino)-3-methyl-1-oxopentan-2-ylcarbamoyl)phenoxy)benzamido)-4-methylpentanamido)-6-(4-(6-methoxyquinolin-8-ylamino)pentylamino)-6-oxohexylcarbamate; Plasmodium falciparum [DellAgli 2006]
- 0.00037 mM for (1S,2S,3S,4R)-3-(4-hexylphenylsulfonyl)-N-(naphthalen-2-ylmethyl)-7-azabicyclo[2.2.1]heptan-2-amine; Plasmodium falciparum [Hof 2006]
- 0.000441 mM for methyl [4'-([[1-(3-methylbutyl)piperidin-4-yl][(4-pentylphenyl)carbonyl]amino]methyl)biphenyl-4-yl]acetate; Plasmodium falciparum [Boss 2006]
- 0.000537 mM for N-[4-[5-(3,4-dimethoxybenzyl)-1,2,4-oxadiazol-3-yl]benzyl]-N-[1-(3-methylbutyl)piperidin-4-yl]-4-pentylbenzamide; Plasmodium falciparum [Boss 2006]
- 0.000629 mM for 2,3-difluoro-4-methyl-N-[4-([[1-(3-methylbutyl)piperidin-4-yl][(4-pentylphenyl)carbonyl]amino]methyl)phenyl]benzamide; Plasmodium falciparum [Boss 2006]
- 0.000655 mM for methyl [4'-([[1-(1H-imidazol-2-ylmethyl)piperidin-4-yl][(4-pentylphenyl)carbonyl]amino]methyl)biphenyl-4-yl]acetate; Plasmodium falciparum [Boss 2006]
- 0.00067 mM for (1S,2S,3S,4R)-N-(3-bromobenzyl)-3-(4-hexylphenylsulfonyl)-7-azabicyclo[2.2.1]heptan-2-amine; Plasmodium falciparum [Hof 2006]
- 0.000711 mM for N-[1-(3-methylbutyl)piperidin-4-yl]-5-pentyl-N-[[4'-(piperidin-1-ylcarbonyl)biphenyl-4-yl]methyl]pyridine-2-carboxamide; Plasmodium falciparum [Boss 2006]
- 0.000727 mM for (3S,4S)-N-butyl-3-hydroxy-6-methyl-4-((2S,3S)-3-methyl-2-(2-(naphthalen-2-yloxy)acetamido)pentanamido)heptanamide; Plasmodium falciparum [DellAgli 2006]
- 0.000765 mM for N-((2S,3S)-1-((3S,4S)-1-(butylamino)-3-hydroxy-6-methyl-1-oxoheptan-4-ylamino)-3-methyl-1-oxopentan-2-yl)-4-(4-((2S)-1-(4-(6-methoxyquinolin-8-ylamino)pentylamino)-4-methyl-1-oxopentan-2-ylcarbamoyl)phenoxy)benzamide (not cytotoxic against human fibroblasts at 0.100 mM and are highly selective for plasmepsins vs human cathepsin D); Plasmodium falciparum [DellAgli 2006]
- 0.00093 mM for 3'-(((1S,2S,3S,4R)-3-(4-hexylphenylsulfonyl)-7-azabicyclo[2.2.1]heptan-2-ylamino)methyl)biphenyl-2-ol; Plasmodium falciparum [Hof 2006]
- 0.001123 mM for N-[1-(3-methylbutyl)piperidin-4-yl]-N-[4-[methyl(pyridin-4-yl)amino]benzyl]-4-pentylbenzamide; Plasmodium falciparum [Boss 2006]
- 0.001162 mM for N-[1-(3-methylbutyl)piperidin-4-yl]-N-[4-[(2-methylquinolin-4-yl)amino]benzyl]-4-pentylbenzamide; Plasmodium falciparum [Boss 2006]
- 0.001672 mM for N-[[5-(4-chlorophenyl)isoxazol-3-yl]methyl]-N-[1-(3-methylbutyl)piperidin-4-yl]-4-pentylbenzamide; Plasmodium falciparum [Boss 2006]
- 0.0017 mM for (1S,2aR,3aR,3bS,4R,9aR,11aS)-2-(((1-(2-cyanophenyl)-1H-1,2,3-triazol-4-yl)methoxy)imino)-1-(furan-3-yl)-3b,6,6,9a,11a-pentamethyl-7-oxo-1,2,2a,3b,4,5,5a,6,7,9a,9b,10,11,11a-tetradecahydronaphtho(1,2':6,7)indeno(1,7a-b)oxiren-4-yl acetate (pH and temperature not specified in the publication); Plasmodium falciparum [Thillainayagam 2019]
- 0.001727 mM for N-[1-(3-methylbutyl)piperidin-4-yl]-4-pentyl-N-[4-[(pyridin-3-ylmethyl)carbamoyl]benzyl]benzamide; Plasmodium falciparum [Boss 2006]
- 0.002 mM for N-butyl-N-[2-[6-chloro-3-(3,4-dichlorophenyl)naphthalen-1-yl]-2-hydroxyethyl]butan-1-aminium (pH 5.0, temperature not specified in the publication); Plasmodium falciparum [Friedman 2009]
- 0.0021 mM for (1S,2S,3S,4R)-3-(4-hexylphenylsulfonyl)-N-((2'-methoxybiphenyl-3-yl)methyl)-7-azabicyclo[2.2.1]heptan-2-amine; Plasmodium falciparum [Hof 2006]
- 0.003 mM for N-[2-hydroxy-2-(1,2,3,4-tetrahydrophenanthren-9-yl)ethyl]-4-methyl-N-(4-methylpentyl)pentan-1-aminium (pH 5.0, temperature not specified in the publication); Plasmodium falciparum [Friedman 2009]
- 0.003 mM for N-[3-[1,3-dichloro-6-(trifluoromethyl)phenanthren-9-yl]-3-hydroxypropyl]-N-pentylpentan-1-aminium (pH 5.0, temperature not specified in the publication); Plasmodium falciparum [Friedman 2009]
- 0.004 mM for N-hexyl-N-[2-hydroxy-2-(1,2,3,4-tetrahydrophenanthren-9-yl)ethyl]hexan-1-aminium (pH 5.0, temperature not specified in the publication); Plasmodium falciparum [Friedman 2009]
- 0.022 mM for 1-[2-hydroxy-3-(1,2,3,4,5,6,7,8-octahydrophenanthren-9-yloxy)propyl]-4-(3-methoxyphenyl)piperazin-1-ium (pH 5.0, temperature not specified in the publication); Plasmodium falciparum [Friedman 2009]
- 0.022 mM for 3,5,12-trihydroxy-3-(hydroxyacetyl)-10-methoxy-6,11-dioxo-1,2,3,4,5a,6,11,11a-octahydrotetracen-1-yl 3,4-di-O-acetyl-2,6-dideoxyhexopyranoside (pH 5.0, temperature not specified in the publication); Plasmodium falciparum [Friedman 2009]
- 0.023 mM for N-[2-hydroxy-2-(1,2,3,4-tetrahydrophenanthren-9-yl)ethyl]-N-pentylpentan-1-aminium (pH 5.0, temperature not specified in the publication); Plasmodium falciparum [Friedman 2009]
- 0.023 mM for N-hexyl-N-[2-hydroxy-2-(phenanthren-9-yl)ethyl]hexan-1-aminium (pH 5.0, temperature not specified in the publication); Plasmodium falciparum [Friedman 2009]
- 0.024 mM for N,N-dibutyl-3-(1,4-dihydronaphthalen-1-yl)-3-hydroxybutan-1-aminium (pH 5.0, temperature not specified in the publication); Plasmodium falciparum [Friedman 2009]
- 0.028 mM for 3-[3-(4-chlorophenyl)-3-hydroxy-3-phenylpropyl]-3-azoniabicyclo[4.2.1]nonane (pH 5.0, temperature not specified in the publication); Plasmodium falciparum [Friedman 2009]
- 0.037 mM for 5-[bis[(benzyloxy)carbonyl]amino]-6-[[1-hydrazinyl-3-(4-hydroxyphenyl)-1-oxopropan-2-yl]amino]-6-oxohexan-1-aminium (pH 5.0, temperature not specified in the publication); Plasmodium falciparum [Friedman 2009]
- 0.041 mM for N-[3-(2,7-dichloro-9H-fluoren-4-yl)-3-hydroxypropyl]-N-pentylpentan-1-aminium (pH 5.0, temperature not specified in the publication); Plasmodium falciparum [Friedman 2009]
- 0.071 mM for N-[3-(9H-fluoren-2-yl)-3-hydroxypropyl]-N-pentylpentan-1-aminium (pH 5.0, temperature not specified in the publication); Plasmodium falciparum [Friedman 2009]

KM:
- 0.000917 mM for 4-[[4'-(dimethylamino)phenyl]azo]-benzoyl-Glu-Arg-Met-Phe-Leu-Ser-Phe-Pro-(gamma-aminobutyryl)-5-[(2'-aminoethyl)-amino]naphthalenesulfonic acid (pH 5.0, 37°C); Plasmodium falciparum [Siripurkpong 2002]
- 0.005 mM for Lys-Glu-Leu-Val-Phe-Phe(NO2)-Ala-Leu-Lys (pH 4.4, 37°C, recombinant enzyme); Plasmodium falciparum [Tyas 1999]
- 0.005 mM for Lys-Glu-Phe-Val-Phe-Phe(NO2)-Ala-Leu-Lys (pH 4.4, 37°C, recombinant enzyme); Plasmodium falciparum [Tyas 1999]
- 0.006 mM for Lys-Glu-Phe-Val-Phe-Phe(NO2)-Arg-Leu-Lys (pH 4.4, 37°C, naturally occuring); Plasmodium falciparum [Tyas 1999]
- 0.006 mM for Lys-Pro-Ile-Lys-Phe-Phe(NO2)-Arg-Leu (pH 4.4, 37°C, naturally occuring enzyme); Plasmodium falciparum [Tyas 1999]
- 0.008 mM for Leu-Glu-Arg-Ile-Phe-Phe(NO2)-Ser-Phe (pH 4.4, 37°C, naturally occuring enzyme); Plasmodium falciparum [Tyas 1999]
- 0.0086 mM for Leu-Glu-Arg-Ile-Phe-(p-nitro)Phe-Ser-Phe (pH 4.5, 37°C, recombinant truncated proPfPM1 K110pN mutant); Plasmodium falciparum [Liu 2009]
- 0.009 mM for Lys-Glu-Leu-Val-Phe-(p-nitro)Phe-Ala-Leu-Lys (pH 4.5, 37°C, recombinant truncated proPfPM1 K110pN mutant); Plasmodium falciparum [Liu 2009]
- 0.01 mM for Leu-Glu-Arg-Ile-Phe-Phe(NO2)-Ser-Phe (pH 4.4, 37°C); Plasmodium falciparum [Tyas 1998, Moon 1997]
- 0.01 mM for Leu-Glu-Arg-Ile-Phe-Phe(NO2)-Ser-Phe (pH 4.4, 37°C, recombinant enzyme); Plasmodium falciparum [Tyas 1999]
- 0.01 mM for Lys-Glu-Phe-Val-Phe-Phe(NO2)-Ala-Leu-Lys (pH 4.4, 37°C, naturally occuring enzyme); Plasmodium falciparum [Tyas 1999]
- 0.01 mM for Lys-Glu-Phe-Val-Phe-Phe(NO2)-Arg-Leu-Lys (pH 4.4, 37°C, recombinant enzyme); Plasmodium falciparum [Tyas 1999]
- 0.0132 mM for Lys-Pro-Ile-Leu-Phe-(p-nitro)Phe-Arg-Leu (pH 4.5, 37°C, recombinant truncated proPfPM1 K110pN mutant); Plasmodium falciparum [Liu 2009]
- 0.015 mM for Lys-Glu-Phe-Asn-Phe-Phe(NO2)-Ala-Leu-Lys (pH 4.4, 37°C, naturally occuring enzyme); Plasmodium falciparum [Tyas 1999]
- 0.02 mM for Lys-Glu-Phe-Asn-Phe-Phe(NO2)-Ala-Leu-Lys (pH 4.4, 37°C, recombinant enzyme); Plasmodium falciparum [Tyas 1999]
- 0.03 mM for Leu-Glu-Arg-Val-Phe-Phe(NO2)-Ser-Phe (pH 4.4, 37°C); Plasmodium falciparum [Tyas 1998, Moon 1997]

kcat:
- 0.473 s-1 for 4-[[4'-(dimethylamino)phenyl]azo]-benzoyl-Glu-Arg-Met-Phe-Leu-Ser-Phe-Pro-(gamma-aminobutyryl)-5-[(2'-aminoethyl)-amino]naphthalenesulfonic acid (pH 5.0, 37°C); Plasmodium falciparum [Siripurkpong 2002]
- 1.1 s-1 for Lys-Pro-Ile-Leu-Phe-(p-nitro)Phe-Arg-Leu (pH 4.5, 37°C, recombinant truncated proPfPM1 K110pN mutant); Plasmodium falciparum [Liu 2009]
- 1.3 s-1 for Leu-Glu-Arg-Ile-Phe-Phe(NO2)-Ser-Phe (pH 4.4, 37°C); Plasmodium falciparum [Tyas 1998, Moon 1997]
- 1.6 s-1 for Leu-Glu-Arg-Val-Phe-Phe(NO2)-Ser-Phe (pH 4.4, 37°C); Plasmodium falciparum [Tyas 1998, Moon 1997]
- 1.6 s-1 for Lys-Glu-Phe-Val-Phe-Phe(NO2)-Arg-Leu-Lys (pH 4.4, 37°C, recombinant enzyme); Plasmodium falciparum [Tyas 1999]
- 10 s-1 for Lys-Glu-Leu-Val-Phe-Phe(NO2)-Ala-Leu-Lys (pH 4.4, 37°C, recombinant enzyme); Plasmodium falciparum [Tyas 1999]
- 10 s-1 for Lys-Glu-Phe-Val-Phe-Phe(NO2)-Arg-Leu-Lys (pH 4.4, 37°C, naturally occuring enzyme); Plasmodium falciparum [Tyas 1999]
- 12 s-1 for Lys-Glu-Phe-Asn-Phe-Phe(NO2)-Ala-Leu-Lys (pH 4.4, 37°C, naturally occuring enzyme); Plasmodium falciparum [Tyas 1999]
- 16 s-1 for Leu-Glu-Arg-Ile-Phe-Phe(NO2)-Ser-Phe (pH 4.4, 37°C, naturally occuring enzyme); Plasmodium falciparum [Tyas 1999]
- 18 s-1 for Lys-Glu-Phe-Val-Phe-Phe(NO2)-Ala-Leu-Lys (pH 4.4, 37°C, naturally occuring enzyme); Plasmodium falciparum [Tyas 1999]
- 2 s-1 for Lys-Glu-Phe-Asn-Phe-Phe(NO2)-Ala-Leu-Lys (pH 4.4, 37°C, recombinant enzyme); Plasmodium falciparum [Tyas 1999]
- 2.1 s-1 for Leu-Glu-Arg-Ile-Phe-Phe(NO2)-Ser-Phe (pH 4.4, 37°C, recombinant enzyme); Plasmodium falciparum [Tyas 1999]
- 2.6 s-1 for Leu-Glu-Arg-Ile-Phe-(p-nitro)Phe-Ser-Phe (pH 4.5, 37°C, recombinant truncated proPfPM1 K110pN mutant); Plasmodium falciparum [Liu 2009]
- 2.9 s-1 for Lys-Glu-Leu-Val-Phe-(p-nitro)Phe-Ala-Leu-Lys (pH 4.5, 37°C, recombinant truncated proPfPM1 K110pN mutant); Plasmodium falciparum [Liu 2009]
- 3.5 s-1 for Lys-Glu-Phe-Val-Phe-Phe(NO2)-Ala-Leu-Lys (pH 4.4, 37°C, recombinant enzyme); Plasmodium falciparum [Tyas 1999]

Specific activity:
- 0.04 µmol/min/mg; Plasmodium falciparum [Goldberg 1991]

Function:
- malfunction (multiple plasmepsin knockout mutants lacking plasmepsins I-III and I-IV, respectively show a significant increased parasite susceptibility to cyteine protease inhibitors. A ninefold increase in the potency of the calpain inhibitor N-acetyl-leucinyl-leucinyl-norleucinal (ALLN) against parasites lacking all four plasmepsins (I-IV) is observed. It is hypothesized that plasmepsins and some cysteine proteases play redundant or complementary roles in the digestive vacuole and that the absence of all plasmepsins (I-IV) renders these parasites highly susceptible to N-acetyl-leucinyl-leucinyl-norleucinal-mediated inhibition of falcipains); Plasmodium falciparum [Moura 2009]

Localisation:
- membrane (proplasmepsin I is a type II integral membrane protein that is transported though the secretory pathway before cleavage to the soluble form); Plasmodium falciparum [Francis 1997]
- vacuole; Plasmodium falciparum [Gluzman 1994, Francis 1997, Mishra 2018]
- vacuole (digestive vacuole); Plasmodium falciparum [Francis 1994, Bonilla 2007a]
- vacuole (the plasmepsins, although not essential, contribute significantly to the fitness of the parasite and are required for efficient degradation of endosomal vesicles delivered to the digestive vacuole); Plasmodium falciparum [Bonilla 2007b]

Source tissue:
- Plasmodium falciparum-infected cultured human erythrocytes; Plasmodium falciparum [Noteberg 2003]
- proplasmepsin I is expressed in the ring stages whereas the proplasmepsin II gene is not transcribed until the later trophozoite stage of parasite growth; Plasmodium falciparum [Moon 1997]
- bloodstream form; Plasmodium falciparum [DellAgli 2006]
- bloodstream form (asexual. The knockout mutants DELTApfpm1 has lower replication rate in the asexual erythrocytic stage than the parental line); Plasmodium falciparum [Bonilla 2007a]
- hypnozoite; Plasmodium falciparum [DellAgli 2006]

Post-translational modification:
- proteolytic modification (automaturation of proPfPM1 K110pN mutant at pH 4.0-4.5, with reduction of molecular weight by 5 kDa); Plasmodium falciparum [Liu 2009]
- proteolytic modification (expression and partial characterization of soluble recombinant PM I from Plasmodium falciparum in which a truncated form of PM I (Lys77P-Leu329) (P indicates a propart residues) is fused to thioredoxin in the pET32b(1) vector, Trx-tPM I and expressed in Escherichia coli Rosetta-gami B (DE3)pLysS. pLysS. The soluble fusion protein is purified from cell culture using a combination of Ni21 affinity and gel filtration chromatography and is capable of autocatalytic activation at pH 4.05.5, which occurrs at Leu116PSer117P, seven residues upstream of the native cleavage site (Gly123P-Asn1)); Plasmodium falciparum [Xiao 2007]
- proteolytic modification (plasmepsin I is produced as a precursor. The propart region, about 120 residues, is more than twice as long as those of archetypal zymogens); Plasmodium falciparum [Moon 1997]
- proteolytic modification (proplasmepsin maturation appears to require acidic conditions, proplasmepsin maturation may not be autocatalytic in vivo); Plasmodium falciparum [Francis 1997]
- proteolytic modification (the proenzyme has an unusually long propart of 125 amino acid residues that mediates type II membrane anchoring of the proenzyme, activation occurs by removal of the propart); Plasmodium falciparum [Berry 2000]

Variants:
- V110P (mutation in proplasmepsin I is responsible for generating a form of proplasmepsin I that is capable of undergoing autoactivation); Plasmodium falciparum [Moon 1997]

Subunits:
- x * 40000, SDS-PAGE; Plasmodium falciparum [Goldberg 1991]
- monomer (x * 37800, calculated); Plasmodium falciparum [Bhaumik 2011]

Molecular weight:
- 37800 Da (gel filtration); Plasmodium falciparum [Bhaumik 2011]
- 40000 Da (x * 40000, SDS-PAGE); Plasmodium falciparum [Goldberg 1991]

pH optimum:
- 2.5-3 (EDANS-CO-CH2-CH2-CO-Ala-Leu-Glu-Arg-Met-Phe-Leu-Ser-Phe-Pro-Dap-(DABCYL)-OH, and a second optimum at pH 4.5-5.5, mature fusion enzyme); Plasmodium falciparum [Xiao 2007]
- 2.8-4 (human hemoglobin, mature fusion enzyme); Plasmodium falciparum [Xiao 2007]
- 4 (hydrolysis of Leu-Glu-Arg-Ile-Phe-Phe(NO2)-Ser-Phe); Plasmodium falciparum [Moon 1997]
- 4.5 (recombinant truncated proPfPM1 K110pN mutant); Plasmodium falciparum [Liu 2009]
- 4.5-5.5 (EDANS-CO-CH2-CH2-CO-Ala-Leu-Glu-Arg-Met-Phe-Leu-Ser-Phe-Pro-Dap-(DABCYL)-OH, and a second optimum at pH 2.5-3.0, mature fusion enzyme); Plasmodium falciparum [Xiao 2007]
- 5; Plasmodium falciparum [Goldberg 1991, Tyas 1998]
- 5 (assay at); Plasmodium falciparum [Friedman 2009]

pH range:
- 3-7 (active over the range); Plasmodium falciparum [Tyas 1998]
- 3.5-6 (pH 3.5: about 75% of maximal activity, pH 6.0: about 40% of maximal activity, hydrolysis of Leu-Glu-Arg-Ile-Phe-Phe(NO2)-Ser-Phe); Plasmodium falciparum [Moon 1997]
- 4-6.5 (pH 4.0: about 20% of maximal activity, pH 4.5: about 90% of maximal activity, pH 6.0: about 60% of maximal activity, pH 6.5: about 30% of maximal activity); Plasmodium falciparum [Goldberg 1991]

Crystal structure:
- recombinant PMI as apoenzyme and in complex with the potent peptidic inhibitor, (4R)-3-[(2S,3S)-3-{[(2,6-dimethylphenoxy)acetyl]amino}-2-hydroxy-4-phenylbutanoyl]-N-[(1S,2R)-2-hydroxy-2,3-dihydro-1H-inden-1-yl]-5,5-dimethyl-1,3-thiazolidine-4-carboxamide, i. e. KNI-10006, at the resolution of 2.4 and 3.1 A, respectively. The apoenzyme crystallizes in the orthorhombic space group P212121 with two molecules in the asymmetric unit. The KNI-10006 bound enzyme crystallized in the tetragonal space group P43 with four molecules in the asymmetric unit a. In the PMIKNI-10006 complex, the inhibitors are bound identically to all four enzyme molecules, with the opposite directionality of the main chain of KNI-10006 relative to the direction of the enzyme substrates; Plasmodium falciparum [Bhaumik 2011]

Cloning:
- expression and partial characterization of soluble recombinant PM I from Plasmodium falciparum in which a truncated form of PM I (Lys77P-Leu329) (P indicates a propart residues) is fused to thioredoxin in the pET32b(1) vector, Trx-tPM I and expressed in Escherichia coli Rosetta-gami B (DE3)pLysS. The soluble fusion protein is purified from cell culture using a combination of Ni21 affinity and gel filtration chromatography and is capable of autocatalytic activation at pH 4.05.5, which occurrs at Leu116P-Ser117P, seven residues upstream of the native cleavage site (Gly123P-Asn1); Plasmodium falciparum [Xiao 2007]
- expression in Escherichia coli; Plasmodium falciparum [Tyas 1998, Bhaumik 2011]
- expression of proplasmepsin I and V110P-proplasmepsin in Escherichia coli; Plasmodium falciparum [Moon 1997]
- expression of truncated proPfPM1 K110pN mutant in Escherichia coli; Plasmodium falciparum [Liu 2009]
- initial attempts to express full-length proplasmepsin I gene in Escherichia coli results in very low expression levels, possibly due to the toxic effects of the hydrophobic segment, and no activation to mature plasmepsin I is ever observed. Recombinant proplasmepsin I is expressed from pETPMI, a construct that is prepared from pET3a and contains the last 48 residues of the propart followed by the 328 residues of mature plasmepsin I. It is necessary to introduce a processing site, V110P, into the zymogen that renders the precursor capable of undergoing autoactivation; Plasmodium falciparum [Moon 1997]

Purification:
- expression and partial characterization of soluble recombinant PM I from Plasmodium falciparum in which a truncated form of PM I (Lys77PLeu329) (P indicates a propart residues) is fused to thioredoxin in the pET32b(1) vector, Trx-tPM I and expressed in Escherichia coli Rosetta-gami B (DE3)pLysS. pLysS. The soluble fusion protein is purified from cell culture using a combination of Ni21 affinity and gel filtration chromatography; Plasmodium falciparum [Xiao 2007]
- recombinant enzyme; Plasmodium falciparum [Bhaumik 2011]
- recombinant V110P-proplasmepsin I; Plasmodium falciparum [Moon 1997]

Names used:
- PfPM1; Plasmodium falciparum [Bonilla 2007a, Bonilla 2007b]
- plasmepsin 1; Plasmodium falciparum [Nerdy 2017]
- plasmepsin I; Plasmodium falciparum [Moura 2009, Friedman 2009]
- plasmepsin-I; Plasmodium falciparum [Chaudhary 2016]
- PLm I; Plasmodium falciparum [Ersmark 2006a, Ersmark 2006b, Rasina 2016, McGillewie 2015]
- PM I; Plasmodium falciparum [Friedman 2009]
- PM-I; Plasmodium falciparum [Thillainayagam 2019]
- PMI; Plasmodium falciparum [Boss 2006, Bhaumik 2011, Chaudhary 2016, Mishra 2018]

References:
[Goldberg 1991] Goldberg, D.E.; Slater, A.F.G.; Beavis, R.; Chait, B.; Cerami, A.; Henderson, G.B. Hemoglobin degradation in the human malaria pathogen Plasmodium falciparum: a catabolic pathway initiated by a specific aspartic protease (1991), J. Exp. Med., 173, 961-969.
[Francis 1994] Francis, S.E.; Gluzman, I.Y.; Oksman, A.; Knickerbocker, A.; Mueller, R.; Bryant, M.L.; Sherman, D.R.; Russell, D.G.; Goldberg, D.E. Molecular characterization and inhibition of a Plasmodium falciparum aspartic hemoglobinase (1994), EMBO J., 13, 306-317.
[Gluzman 1994] Gluzman, I.Y.; Francis, S.E.; Oksman, A.; Smith, C.E.; Duffin, K.L.; Goldberg, D.E. Order and specificity of the Plasmodium falciparum hemoglobin degradation pathway (1994), J. Clin. Invest., 93, 1602-1608.
[Berry 2000] Berry, C. Plasmepsins as antimalarial targets (2000), Curr. Opin. Drug Discov. Devel., 3, 624-629.
[Francis 1997] Francis, S.E.; Banerjee, R.; Goldberg, D.E. Biosynthesis and maturation of the malaria aspartic hemoglobinases plasmepsins I and II (1997), J. Biol. Chem., 272, 14961-14968.
[Noteberg 2003] Noteberg, D.; Hamelink, E.; Hulten, J.; Wahlgren, M.; Vrang, L.; Samuelsson, B.; Hallberg, A. Design and synthesis of plasmepsin I and plasmepsin II inhibitors with activity in Plasmodium falciparum-infected cultured human erythrocytes (2003), J. Med. Chem., 46, 734-746.
[Siripurkpong 2002] Siripurkpong, P.; Yuvaniyama, J.; Wilairat, P.; Goldberg, D.E. Active Site Contribution to Specificity of the Aspartic Proteases Plasmepsins I and II (2002), J. Biol. Chem., 277, 41009-41013.
[Tyas 1999] Tyas, L.; Gluzman, I.; Moon, R.P.; Rupp, K.; Westling, J.; Ridley, R.G.; Kay, J.; Goldberg, D.E.; Berry, C. Naturally-occurring and recombinant forms of the aspartic proteinases plasmepsins I and II from the human malaria parasite Plasmodium falciparum (1999), FEBS Lett., 454, 210-214.
[Tyas 1998] Tyas, L.; Moon, R.P.; Loetscher, H.; Dunn, B.M.; Kay, J.; Ridley, R.G.; Berry, C. Plasmepsins I and II from the malarial parasite Plasmodium falciparum (1998), Adv. Exp. Med. Biol., 436, 407-411.
[Moon 1997] Moon, R.P.; Tyas, L.; Certa, U.; Rupp, K.; Bur, D.; Jacquet, C.; Matile, H.; Loetscher, H.; Grueninger-Leitch, F.; et al. Expression and characterization of plasmepsin I from Plasmodium falciparum (1997), Eur. J. Biochem., 244, 552-560.
[Ersmark 2006a] Ersmark, K.; Nervall, M.; Gutierrez-de-Teran, H.; Hamelink, E.; Janka, L.K.; Clemente, J.C.; Dunn, B.M.; Gogoll, A.; Samuelsson, B.; Qvist, J.; Hallberg, A. Macrocyclic inhibitors of the malarial aspartic proteases plasmepsin I, II, and IV (2006), Bioorg. Med. Chem., 14, 2197-2208.
[Johansson 2004] Johansson, P.O.; Chen, Y.; Belfrage, A.K.; Blackman, M.J.; Kvarnstroem, I.; Jansson, K.; Vrang, L.; Hamelink, E.; Hallberg, A.; Rosenquist, A.; Samuelsson, B. Design and synthesis of potent inhibitors of the malaria aspartyl proteases plasmepsin I and II. Use of solid-phase synthesis to explore novel statine motifs (2004), J. Med. Chem., 47, 3353-3366.
[Ersmark 2006b] Ersmark, K.; Samuelsson, B.; Hallberg, A. Plasmepsins as potential targets for new antimalarial therapy (2006), Med. Res. Rev., 26, 626-666.
[Hof 2006] Hof, F.; Schutz, A.; Fah, C.; Meyer, S.; Bur, D.; Liu, J.; Goldberg, D.E.; Diederich, F. Starving the malaria parasite: inhibitors active against the aspartic proteases plasmepsins I, II, and IV (2006), Angew. Chem., 45, 2138-2141.
[Boss 2006] Boss, C.; Corminboeuf, O.; Grisostomi, C.; Meyer, S.; Jones, A.F.; Prade, L.; Binkert, C.; Fischli, W.; Weller, T.; Bur, D. Achiral, cheap, and potent inhibitors of plasmepsins I, II, and IV (2006), ChemMedChem, 1, 1341-1345.
[Bonilla 2007a] Bonilla, J.A.; Moura, P.A.; Bonilla, T.D.; Yowell, C.A.; Fidock, D.A.; Dame, J.B. Effects on growth, hemoglobin metabolism and paralogous gene expression resulting from disruption of genes encoding the digestive vacuole plasmepsins of Plasmodium falciparum (2007), Int. J. Parasitol., 37, 317-327.
[DellAgli 2006] DellAgli, M.; Parapini, S.; Galli, G.; Vaiana, N.; Taramelli, D.; Sparatore, A.; Liu, P.; Dunn, B.M.; Bosisio, E.; Romeo, S. High antiplasmodial activity of novel plasmepsins I and II inhibitors (2006), J. Med. Chem., 49, 7440-7449.
[Bonilla 2007b] Bonilla, J.A.; Bonilla, T.D.; Yowell, C.A.; Fujioka, H.; Dame, J.B. Critical roles for the digestive vacuole plasmepsins of Plasmodium falciparum in vacuolar function (2007), Mol. Microbiol., 65, 64-75.
[Xiao 2007] Xiao, H.; Tanaka, T.; Ogawa, M.; Yada, R.Y. Expression and enzymatic characterization of the soluble recombinant plasmepsin I from Plasmodium falciparum (2007), Protein Eng. Des. Sel., 20, 625-633.
[Liu 2009] Liu, P.; Marzahn, M.; Robbins, A.; Gutierrez-de-Teran, H.; Rodriguez, D.; McClung, S.; Stevens, S.; Yowell, C.; Dame, J.; McKenna, R.; Dunn, B. Recombinant plasmepsin 1 from the human malaria parasite Plasmodium falciparum: Enzymatic characterization, active site inhibitor design, and structural analysis (2009), Biochemistry, 48, 4086-99.
[Moura 2009] Moura, P.A.; Dame, J.B.; Fidock, D.A. Role of Plasmodium falciparum digestive vacuole plasmepsins in the specificity and antimalarial mode of action of cysteine and aspartic protease inhibitors (2009), Antimicrob. Agents Chemother., 53, 4968-4978.
[Friedman 2009] Friedman, R.; Caflisch, A. Discovery of plasmepsin inhibitors by fragment-based docking and consensus scoring (2009), ChemMedChem, 4, 1317-1326.
[Bhaumik 2011] Bhaumik, P.; Horimoto, Y.; Xiao, H.; Miura, T.; Hidaka, K.; Kiso, Y.; Wlodawer, A.; Yada, R.Y.; Gustchina, A. Crystal structures of the free and inhibited forms of plasmepsin I (PMI) from Plasmodium falciparum (2011), J. Struct. Biol., 175, 73-84.
[Nerdy 2017] Nerdy, N. In silico docking roselle (Hibiscus sabdariffa L.) calyces flavonoids as antimalarial against plasmepsin 1 and plasmepsin 2 (2017), Asian J. Pharm. Clin. Res., 10., 183 .
[Chaudhary 2016] Chaudhary, K.K.; Raj, U; Varadwaj, P.K.; MishraNovel, N. Novel potent plasmepsin-I (PMI) inhibitors an in-silico approach (2016), Curr. Proteomics, 13, 196-205 .
[Mishra 2018] Mishra, V.; Rathore, I.; Arekar, A.; Sthanam, L.K.; Xiao, H.; Kiso, Y.; Sen, S.; Patankar, S.; Gustchina, A.; Hidaka, K.; Wlodawer, A.; Yada, R.Y.; Bhaumik, P. Deciphering the mechanism of potent peptidomimetic inhibitors targeting plasmepsins - biochemical and structural insights (2018), FEBS J., 285, 3077-3096 .
[Thillainayagam 2019] Thillainayagam, M.; Malathi, K.; Anbarasu, A.; Singh, H.; Bahadur, R.; Ramaiah, S. Insights on inhibition of Plasmodium falciparum plasmepsin I by novel epoxyazadiradione derivatives - Molecular docking and comparative molecular field analysis (2019), J. Biomol. Struct. Dyn., 37, 3168-3182 .
[Rasina 2016] Rasina, D.; Otikovs, M.; Leitans, J.; Recacha, R.; Borysov, O.V.; Kanepe-Lapsa, I.; Domraceva, I.; Pantelejevs, T.; Tars, K.; Blackman, M.J.; Jaudzems, K.; Jirgensons, A. Fragment-based discovery of 2-aminoquinazolin-4(3H)-ones as novel class nonpeptidomimetic inhibitors of the plasmepsins I, II, and IV (2016), J. Med. Chem., 59, 374-387 .
[McGillewie 2015] McGillewie, L.; Soliman, M.E. Flap flexibility amongst plasmepsins I, II, III, IV, and V Sequence, structural, and molecular dynamics analyses (2015), Proteins, 83, 1693-1705 .